Organism: Dorea longicatena DSM 13814
Source: RegPrecise 3
Regulator type: Transcription factor
Regulation mode: repressor
Size: 12 genes in 5 operons
Method: comparative genomics reconstruction; positions are relative to the first gene's start codon

Regulated operons:
Operon feoB2
  Sites: GTTGACAAAAATTATCGAT at -113 (score 4.9); GTTGAGAAATATTATCAGT at -73 (score 5.4)
  feoB2 (DORLON_02935): Ferrous iron transport protein B
Operon PF12672-PF00258
  Site: AATGAGGATTTATGTCATT at -125 (score 4.6)
  PF12672 (DORLON_00357): Protein of unknown function (DUF3793)
  PF00258 (DORLON_00358): Flavodoxins
Operon PF10087
  Site: ATTGAGAAAAGTTTTCAAT at -104 (score 5.6)
  PF10087 (DORLON_00403): Uncharacterized protein conserved in bacteria (DUF2325)
Operon BACPEC_02635-feoA-feoB-DORLON_00349-DORLON_00350-BACPEC_02991
  Site: AATGAAAACATTTATCATT at -88 (score 5.5)
  BACPEC_02635 (DORLON_00346): hypothetical protein
  feoA (DORLON_00347): Ferrous iron transport protein A
  feoB (DORLON_00348): Ferrous iron transport protein B
  DORLON_00349: hypothetical protein
  DORLON_00350: hypothetical protein
  BACPEC_02991 (DORLON_00351): hypothetical protein
Operon BACPEC_03058-COG2217
  Site: GTTGATAAAATTTATCAAT at -148 (score 5.9)
  BACPEC_03058 (DORLON_00353): hypothetical protein
  COG2217 (DORLON_00354): Cation transporting ATPase

Regulon: Fur regulon
Biological process: Iron homeostasis
Effector: Iron ion, (Fe2+)
Regulator family: FUR
Regulator locus tag: DORLON_00352
Regulog: Fur - Clostridia-3
